Organism: Drosophila melanogaster

Components:
- rig (Gem-associated protein 5, UniProt Q86BY9)
- Gem4b (Gem-associated protein 4b, UniProt Q8IRT0)
- Gem3 (DEAD-box RNA helicase gemin3, UniProt Q9V3C4)
- Smn (Survival motor neuron protein, UniProt Q9VV74)
- Gem2 (Gem-associated protein 2, UniProt Q9VVX0)

Evidence: biological system reconstruction evidence based on inference from background scientific knowledge used in manual assertion (ECO:0005547)
References: PMID 30563832

Complex: Survival motor neuron complex, Gem4B variant
Complex Portal accession: CPX-8066

Molecular chaperone that plays a catalyst role in the assembly of small nuclear ribonucleoproteins (snRNPs), the building blocks of the spliceosome, thus playing an important role in the splicing of cellular pre-mRNAs.

Gene Ontology: SMN complex (GO:0032797); spliceosomal snRNP assembly (GO:0000387)